Tacrolimus Action Pathway (SMP0124566, PW126048)

Organism: Homo sapiens
Category: Metabolite Pathway / Drug Action

Proteins
Transcription factor AP-1 (JUN, P05412); Runt-related transcription factor 1 (RUNX1, Q01196); T-cell surface glycoprotein CD3 zeta chain (CD247, P20963); Inositol 1,4,5-trisphosphate receptor type 1 (ITPR1, Q14643); Interleukin-2 (IL2, P60568); 1-phosphatidylinositol 4,5-bisphosphate phosphodiesterase gamma-1 (PLCG1, P19174); Serine/threonine-protein phosphatase PP1-alpha catalytic subunit (PPP1CA, P62136); Peptidyl-prolyl cis-trans isomerase FKBP1A (FKBP1A, P62942); T-cell-specific surface glycoprotein CD28 (CD28, P10747); Nuclear factor NF-kappa-B p105 subunit (NFKB1, P19838)

Genes in the diagram
IL2RG, NFATC3, ABCB1, CD3E, TRB

Compounds and other labels in the diagram
Activation; Antigen; Calcium; DG(18:0/18:1(11Z)/0:0); Differentiation; Inositol 1,4,5-trisphosphate; Phosphate; PIP(18:0/18:1(11Z)); Promoter; Protein; Tacrolimus

Description
Tacrolimus is a calcineurin inhibitor that is most often used as an immunosuppressive drug for organ transplant patients in order to reduce the activity of the immune system lowering the risk of organ rejection. Tacrolimus is administered orally or through a topical treatment which allows the drug to be absorbed into the bloodstream. Tacrolimus enters T-cells through the ABC or SLC transporters like ABCB1 and works by forming a complex with FKBP12 with inhibits calcineurin with leads to reduced T cell signal transduction and IL-2 transcription. IL-2 is an important mediator for T-cell activation, differentiation and migration which is through mTOR signalling. Lower IL-2 production and signal transduction leads to less activated immune cells leading to a weaker immune system. Tacrolimus also inhibits the transcription for genes encoding IL-3,4,5, GM-SCF, and TNF as well which are also involved in T cell activation. Organ transplant patients take tacrolimus after allogenic organ transplant for liver, kidney, heart, small bowel, pancreas, lung, trachea, skin, cornea and limb transplant.

References
PMID 30415459, PMID 29126136, PMID 2974162, PMID 14702039, PMID 16710414, PMID 2944745, PMID 2826124